# References for The Vacuolar (Acidocalcisome) Polyphosphate Polymerase/Channel (V-PPPC) Family (TC 4.E.1)

Docampo, R. and S.N. Moreno. (2011). Acidocalcisomes. Cell Calcium 50: 113-119.
Docampo, R., V. Jimenez, N. Lander, Z.H. Li, and S. Niyogi. (2013). New insights into roles of acidocalcisomes and contractile vacuole complex in osmoregulation in protists. Int Rev Cell Mol Biol 305: 69-113.
Gerasimaite R., Sharma S., Desfougeres Y., Schmidt A. and Mayer A. (2014). Coupled synthesis and translocation restrains polyphosphate to acidocalcisome-like vacuoles and prevents its toxicity. J Cell Sci. 127(23):5093-104.
Guan, Z., J. Chen, R. Liu, Y. Chen, Q. Xing, Z. Du, M. Cheng, J. Hu, W. Zhang, W. Mei, B. Wan, Q. Wang, J. Zhang, P. Cheng, H. Cai, J. Cao, D. Zhang, J. Yan, P. Yin, M. Hothorn, and Z. Liu. (2023). The cytoplasmic synthesis and coupled membrane translocation of eukaryotic polyphosphate by signal-activated VTC complex. Nat Commun 14: 718.
Liu, W., J. Wang, V. Comte-Miserez, M. Zhang, X. Yu, Q. Chen, H.J. Jessen, A. Mayer, S. Wu, and S. Ye. (2023). Cryo-EM structure of the polyphosphate polymerase VTC reveals coupling of polymer synthesis to membrane transit. EMBO. J. e113320. [Epub: Ahead of Print]
Müller, O., H. Neumann, M.J. Bayer, and A. Mayer. (2003). Role of the Vtc proteins in V-ATPase stability and membrane trafficking. J Cell Sci 116: 1107-1115.
Müller, O., M.J. Bayer, C. Peters, J.S. Andersen, M. Mann, and A. Mayer. (2002). The Vtc proteins in vacuole fusion: coupling NSF activity to V(0) trans-complex formation. EMBO. J. 21: 259-269.
Ogawa, N., J. DeRisi, and P.O. Brown. (2000). New components of a system for phosphate accumulation and polyphosphate metabolism in Saccharomyces cerevisiae revealed by genomic expression analysis. Mol. Biol. Cell 11: 4309-4321.